Organism: Histophilus somni (strain 129Pt) (Haemophilus somnus)

Sub-pathway: 3-deoxy-D-manno-octulosonate from D-ribulose 5-phosphate
Step 2 of 3: 2-dehydro-3-deoxyphosphooctonate aldolase, gene kdsA (HS_0946), UniProt Q0I3B9, EC 2.5.1.55
  D-arabinose 5-phosphate + phosphoenolpyruvate + H2O = 3-deoxy-alpha-D-manno-2-octulosonate-8-phosphate + phosphate [RHEA:14053]
  Location: Cytoplasm
  Evidence for the pathway: by sequence model

Pathway: 3-deoxy-D-manno-octulosonate biosynthesis (carbohydrate biosynthesis) in Histophilus somni (strain 129Pt) (Haemophilus somnus).
